MNXR197585: reaction in the MetaNetX namespace

Reaction: 2 Hydroxybutane 1 2 4 tricarboxylate = (2R,3S)-homoisocitrate
Not balanced or not checked.

The same reaction in each source database:
- BiGG HCITI: Homoisocitrate C7H7O7 = 2 Hydroxybutane 1 2 4 tricarboxylate C7H7O7
